Molecular mechanism of catalpol in diabetic nephropathy
Molecular and Biochemical Pathways of Catalpol in Alleviating Diabetes Mellitus and Its Complications. Subrat Kumar Bhattamisra, et al. Biomolecules. 2021 Feb;11(2):323. PMC7924042, Figure 6

Molecular mechanism of catalpol in diabetic nephropathy. Under high glucose, AGE/RAGE pathway is activated, leading to angiogenesis, inflammation, cell apoptosis, vascular remodeling, and vascular dysfunction. AGE/RAGE pathway is able to stimulate the renin–angiotensin–aldosterone system (RAAS) and lead to production of angiotensinogen II (Ang II). AGE/RAGE pathway could also stimulate the release of TGF-β. Both Ang II and AGE/RAGE increase the concentration of TGF-β, which increases the production of extracellular matrix (ECM). In DM, insulin signaling pathway is disrupted, which leads to the impairment of downstream pathway for protein kinase B (Akt) and Forkhead box protein O1 (FOXO1). Akt pathway is responsible for inhibiting apoptosis, while FOXO1 pathway plays a significant role in oxidative stress resistance and DNA repair. Hence, impairment of insulin signaling pathway leads to increased cell apoptosis, cell damage, and lack of DNA repair. In DM, mTORC1 is activated, which deactivates transcription factor EB (TFEB). This causes lack of autosomal gene expression. Catalpol demonstrated nephroprotective effect by deactivating AGE/RAGE and its downstream pathway. Catalpol could also decrease the production of TGF-β and Ang II, whereas it stimulates the insulin signaling pathway by deactivating GRB-10 and activating IGF-1/IGF-1R. Catalpol also increases the autophagy through deactivating mTORC1 and activating TFEB proteins.

Text mining of the figure suggests these Homo sapiens genes: IGF1, INS, DAO, BAX, FOXO1, BCL2, PDK1, PDK2, PTEN, EGR1, TFEB, CASP3, THBD, PIM1, VCAM1, TF, CDK4, MMP2, SELE
